A model for the regulation of cellular senescence and ageing by Δ40p53
p53 Isoforms in Cellular Senescence- and Ageing-Associated Biological and Physiological Functions. Kaori Fujita. Int J Mol Sci. 2019 Dec;20(23):6023. PMC6928910, F3

A model for the regulation of cellular senescence and ageing by Δ40p53. Δ40p53 directly regulates the IGF-1 signaling pathway to modulate cell growth and survival factors. On the other hand, the binding of Δ40p53 to full-length p53 regulates the transcriptional activity of full-length p53 on target genes and its capacity to bind Mdm2 for proteasomal degradation. Regulation of the IGF-1 signaling pathway and full-length p53 by Δ40p53 affects not only cellular senescence and ageing but also the pluripotency of ESCs and neurodegeneration.

Text mining of the figure suggests these Homo sapiens genes: MDM2, IGF1, TP53
